MNXR147879: ATP:D-hexose 6-phosphotransferase

Reaction: H(+) (MNXM1) + ATP (MNXM3) + hexopyranose (MNXM727742) = ADP (MNXM40333) + D-Allose 6-phosphate (MNXM729665)
Mass and charge balanced.
EC numbers: 2.7.1.1 (hexokinase)

The same reaction in each source database:
- KEGG R02848 (ATP:D-hexose 6-phosphotransferase): ATP + D-Hexose <=> ADP + D-Hexose 6-phosphate
- MetaCyc HEXOKINASE-RXN: a D-hexose + ATP => D-hexose 6-phosphate + ADP + H+
- SABIO-RK 2712: ATP + D-Hexose = ADP + D-Hexose 6-phosphate
- ModelSEED rxn02042 (ATP:D-hexose 6-phosphotransferase; R02848): ATP + D-Hexose = ADP + H+ + D-Hexose 6-phosphate
- ModelSEED rxn19890 (hexokinase; ATP-dependent hexokinase; ATP:D-hexose 6-phosphotransferase; HEXOKINASE-RXN.c; glucose ATP phosphotransferase; hexokinase (phosphorylating); hexokinase D; hexokinase type IV; hexokinase type IV glucokinase): ATP + D-Hexoses = ADP + H+ + D-Hexose 6-phosphate
- ModelSEED rxn19891 (hexokinase; ATP-dependent hexokinase; ATP:D-hexose 6-phosphotransferase; HEXOKINASE-RXN.d; glucose ATP phosphotransferase; hexokinase (phosphorylating); hexokinase D; hexokinase type IV; hexokinase type IV glucokinase): ATP + D-Hexoses = ADP + H+ + D-Hexose 6-phosphate
- ModelSEED rxn38144 (HEXOKINASE-RXN.n; ATP-dependent hexokinase; ATP:D-hexose 6-phosphotransferase; glucose ATP phosphotransferase; hexokinase; hexokinase (phosphorylating); hexokinase D; hexokinase type IV; hexokinase type IV glucokinase): ATP + D-Hexoses = ADP + H+ + D-Hexose 6-phosphate
